Organism: Brassica rapa
Source: GreenCells
Tissue: leaf

Published markers (24):
- LOC103827956 (3-ketoacyl-CoA synthase 20)
- LOC103852045 (transcription factor SPEECHLESS)
- LOC103830285 (homeobox-leucine zipper protein HDG1)
- LOC103857095 (transcription factor SPEECHLESS)
- LOC103832978 (transcription factor MYB32)
- LOC103836340 (uncharacterized LOC103836340)
- LOC103844802 (transcription factor SPEECHLESS)
- LOC103860474 (transcription factor MYB7)
- LOC103845220 (very-long-chain aldehyde decarbonylase CER3)
- LOC103871657 (uncharacterized LOC103871657)
- LOC103847637 (uncharacterized LOC103847637)
- LOC103862384 (transcription factor MYB32)
- LOC103844285 (non-specific lipid transfer protein GPI-anchored 2)
- LOC103846046 (3-ketoacyl-CoA synthase 9)
- LOC103856731 (very-long-chain aldehyde decarbonylase CER3)
- LOC103834218 (homeobox-leucine zipper protein MERISTEM L1)
- LOC103830968 (3-ketoacyl-CoA synthase 6)
- LOC103836906 (homeobox-leucine zipper protein ANTHOCYANINLESS 2)
- LOC103839007 (non-specific lipid transfer protein GPI-anchored 1)
- LOC103851685 (very-long-chain aldehyde decarbonylase CER3)
- LOC103828479 (3-ketoacyl-CoA synthase 8)
- LOC103834530 (3-ketoacyl-CoA synthase 17)
- LOC103840573 (3-ketoacyl-CoA synthase 5)
- LOC103835364 (non-specific lipid transfer protein GPI-anchored 1)

Cell type: Epidermis, leaf
